an alpha-Neu5Ac-(2->3)-beta-D-Gal-(1->4)-beta-D-GlcNAc-(1->3)-beta-D-Gal-(1->4)-beta-D-GlcNAc derivative + GDP-beta-L-fucose = an alpha-Neu5Ac-(2->3)-beta-D-Gal-(1->4)-beta-D-GlcNAc-(1->3)-beta-D-Gal-(1->4)-[alpha-L-Fuc-(1->3)]-beta-D-GlcNAc derivative + GDP + H(+)
Rhea reaction RHEA:68044

Left side:
- an alpha-Neu5Ac-(2->3)-beta-D-Gal-(1->4)-beta-D-GlcNAc-(1->3)-beta-D-Gal-(1->4)-beta-D-GlcNAc derivative [N-acetyl-α-neuraminosyl-(2→3)-β-D-galactosyl-(1→4)-β-N-acetyl-D-glucosaminyl-(1→3)-β-D-galactosyl-(1→4)-N-acetyl-β-D-glucosaminide(1−)]: CHEBI:176900; formula C39H63N3O29R, charge -1; SMILES *O[C@@H]1O[C@H](CO)[C@@H](O[C@@H]2O[C@H](CO)[C@H](O)[C@H](O[C@@H]3O[C@H](CO)[C@@H](O[C@@H]4O[C@H](CO)[C@H](O)[C@H](O[C@]5(C(=O)[O-])C[C@H](O)[C@@H](NC(C)=O)[C@H]([C@H](O)[C@H](O)CO)O5)[C@H]4O)[C@H](O)[C@H]3NC(C)=O)[C@H]2O)[C@H](O)[C@H]1NC(C)=O
- GDP-beta-L-fucose [GDP-β-L-fucose(2−)]: CHEBI:57273; formula C16H23N5O15P2, charge -2; SMILES C[C@@H]1O[C@H](OP(=O)([O-])OP(=O)([O-])OC[C@H]2O[C@@H](n3cnc4c(=O)[nH]c(N)nc43)[C@H](O)[C@@H]2O)[C@@H](O)[C@H](O)[C@@H]1O
Right side:
- an alpha-Neu5Ac-(2->3)-beta-D-Gal-(1->4)-beta-D-GlcNAc-(1->3)-beta-D-Gal-(1->4)-[alpha-L-Fuc-(1->3)]-beta-D-GlcNAc derivative [N-acetyl-α-neuraminosyl-(2→3)-β-D-galactosyl-(1→4)-β-N-acetyl-D-glucosaminyl-(1→3)-β-D-galactosyl-(1→4)-[α-L-fucosyl-(1→3)]-N-acetyl-β-D-glucosaminide(1−)]: CHEBI:145343; formula C45H73N3O33R, charge -1; SMILES *O[C@@H]1O[C@H](CO)[C@@H](O[C@@H]2O[C@H](CO)[C@H](O)[C@H](O[C@@H]3O[C@H](CO)[C@@H](O[C@@H]4O[C@H](CO)[C@H](O)[C@H](O[C@]5(C(=O)[O-])C[C@H](O)[C@@H](NC(C)=O)[C@H]([C@H](O)[C@H](O)CO)O5)[C@H]4O)[C@H](O)[C@H]3NC(C)=O)[C@H]2O)[C@H](O[C@@H]2O[C@@H](C)[C@@H](O)[C@@H](O)[C@@H]2O)[C@H]1NC(C)=O
- GDP [GDP(3−)]: CHEBI:58189; formula C10H12N5O11P2, charge -3; SMILES Nc1nc2c(ncn2[C@@H]2O[C@H](COP(=O)([O-])OP(=O)([O-])[O-])[C@@H](O)[C@H]2O)c(=O)[nH]1
- H(+) [hydron]: CHEBI:15378; formula H, charge 1; SMILES [H+]
Reaction SMILES (left to right): *O[C@@H]1O[C@H](CO)[C@@H](O[C@@H]2O[C@H](CO)[C@H](O)[C@H](O[C@@H]3O[C@H](CO)[C@@H](O[C@@H]4O[C@H](CO)[C@H](O)[C@H](O[C@]5(C(=O)[O-])C[C@H](O)[C@@H](NC(C)=O)[C@]([H])([C@H](O)[C@H](O)CO)O5)[C@H]4O)[C@H](O)[C@H]3NC(C)=O)[C@H]2O)[C@H](O)[C@H]1NC(C)=O.C[C@@H]1O[C@H](OP(=O)([O-])OP(=O)([O-])OC[C@H]2O[C@@H](N3/C=N\C4=C3N=C(N)NC4=O)[C@H](O)[C@@H]2O)[C@@H](O)[C@H](O)[C@@H]1O>>*O[C@@H]1O[C@H](CO)[C@@H](O[C@@H]2O[C@H](CO)[C@H](O)[C@H](O[C@@H]3O[C@H](CO)[C@@H](O[C@@H]4O[C@H](CO)[C@H](O)[C@H](O[C@]5(C(=O)[O-])C[C@H](O)[C@@H](NC(C)=O)[C@]([H])([C@H](O)[C@H](O)CO)O5)[C@H]4O)[C@H](O)[C@H]3NC(C)=O)[C@H]2O)[C@H](O[C@@H]2O[C@@H](C)[C@@H](O)[C@@H](O)[C@@H]2O)[C@H]1NC(C)=O.NC1=NC2=C(N=CN2[C@@H]2O[C@H](COP(=O)([O-])OP(=O)([O-])[O-])[C@@H](O)[C@H]2O)C(=O)N1.[H+]
Status: approved, chemically balanced.

Enzymes curated in Swiss-Prot (12 proteins, 7 organisms):
- Homo sapiens (Human): FUT4, Alpha-(1,3)-fucosyltransferase 4 (P22083; physiological direction left-to-right; experimental; PMID:11278338, PMID:1716630); FUT9, 4-galactosyl-N-acetylglucosaminide 3-alpha-L-fucosyltransferase 9 (Q9Y231; physiological direction left-to-right; experimental; PMID:11278338)
- Bos taurus (Bovine): FUT9, 4-galactosyl-N-acetylglucosaminide 3-alpha-L-fucosyltransferase 9 (Q8HZR2; physiological direction left-to-right; by similarity); FUT4, Alpha-(1,3)-fucosyltransferase 4 (Q8HZR3; physiological direction left-to-right; by similarity)
- Canis lupus familiaris (Dog) (Canis familiaris): FUT9, 4-galactosyl-N-acetylglucosaminide 3-alpha-L-fucosyltransferase 9 (Q659L1; physiological direction left-to-right; by similarity)
- Cricetulus griseus (Chinese hamster) (Cricetulus barabensis griseus): FUT9, 4-galactosyl-N-acetylglucosaminide 3-alpha-L-fucosyltransferase 9 (Q9JIG1; physiological direction left-to-right; by similarity)
- Mus musculus (Mouse): Fut9, 4-galactosyl-N-acetylglucosaminide 3-alpha-L-fucosyltransferase 9 (O88819; physiological direction left-to-right; by similarity); Fut4, Alpha-(1,3)-fucosyltransferase 4 (Q11127; physiological direction left-to-right; by similarity)
- Pan troglodytes (Chimpanzee): FUT4, Alpha-(1,3)-fucosyltransferase 4 (Q659K9; physiological direction left-to-right; by similarity); FUT9, 4-galactosyl-N-acetylglucosaminide 3-alpha-L-fucosyltransferase 9 (Q659L0; physiological direction left-to-right; by similarity)
- Rattus norvegicus (Rat): Fut4, Alpha-(1,3)-fucosyltransferase 4 (Q62994; physiological direction left-to-right; by similarity); Fut9, 4-galactosyl-N-acetylglucosaminide 3-alpha-L-fucosyltransferase 9 (Q99JB3; physiological direction left-to-right; by similarity)

Literature: PMID:11278338, PMID:1716630
